(R)(-)-Allantoin
KEGG compound C02348
Also called: (R)-Allantoin

Properties:
* Formula: C4H6N4O3
* Exact mass: 158.0440
* Mol weight: 158.12

Reactions:
* (S)-Allantoin <=> (R)(-)-Allantoin (R03925, EC 5.1.99.3)
* 5-Hydroxyisourate + H+ + H2O <=> (R)(-)-Allantoin + CO2 (R06063)
* 5-Hydroxy-2-oxo-4-ureido-2,5-dihydro-1H-imidazole-5-carboxylate + H+ <=> (R)(-)-Allantoin + CO2 (R06605)

Pathways:
* Purine metabolism (map00230)
* Metabolic pathways (map01100)
* Microbial metabolism in diverse environments (map01120)

Cross-references:
* PubChem: 5396
* NIKKAJI: J732.397B
